Pathway figure: Signaling pathway of OS and pregnancy (a brief view)
Paper: A novel and compact review on the role of oxidative stress in female reproduction. Jiayin Lu, et al. Reprod Biol Endocrinol. 2018;16:80. PMC6102891, F7
Automatic matches of the figure's words to Homo sapiens gene names (unchecked): FOXO3, BCL10, KEAP1, GCLC

Caption: The signaling pathway of OS and pregnancy (a brief view). When the body, especially the maternal body, suffers from an imbalance between oxidation and antioxidant levels during pregnancy, in addition to changes in TNF-α, changes in progesterone cannot be ignored. First, TNF-α activates a series of signaling pathways in cells through cAMP, such as stimulation of the Keap1-Nrf2 signaling pathway, NF-κB signaling pathway, MAPK signaling pathway, etc., then promoting an increase in cytokines and changes in antioxidant-related genes. However, FOXO3 is involved in these signaling pathways. When FOXO3 is increased, it promotes the binding of Keap1-Nrf2, lowering the level of antioxidants and promoting the release of NF-κB by IKKβ by stimulating BCL10, thereby promoting the increase in cytokines and apoptosis. Finally, the mechanism underlying the changes in the FOXO family under the combined effects of both reproductive and oxidative stress remains unclear. It can only be demonstrated that JNK undergoes dephosphorylation of FOXO1 under the action of cAMP and ROS when oxidative stress occurs to induce it to enter the nucleus and promote apoptosis. When progesterone is reduced, nuclear translocation occurs in FOXO1, and it is phosphorylated
